MNXR183689: reaction in the MetaNetX namespace

Reaction: (31R)-8,12-diethyl-71-hydroxybacteriochlorophyllide c + S-adenosyl-L-methionine + H2O = (31R)-8,12-diethyl-71,71-dihydroxybacteriochlorophyllide c + 5'-deoxyadenosine + H(+) + L-methionine
Mass and charge balanced.
Compounds:
- (31R)-8,12-diethyl-71-hydroxybacteriochlorophyllide c (MNXM1100451; seedM:cpd31911), C35H38MgN4O5, charge -1, SMILES CCC1=C(CO)C2=CC3=C([C@@H](C)O)C(C)=C4C(C)=C5[C@@H](C)[C@H](CCC(=O)[O-])C6=C7CC(=O)C8=C7N7C(=C8CC)C=C1N2~[Mg]7(N34)N56
- S-adenosyl-L-methionine (MNXM1363767; chebi:59789), C15H23N6O5S, charge 1, SMILES C[S+](CC[C@H]([NH3+])C(=O)[O-])C[C@H]1O[C@@H](N2C=NC3=C2N=CN=C3N)[C@H](O)[C@@H]1O
- H2O (WATER; mnx:WATER), H2O, charge 0, SMILES [H]O[H]
- (31R)-8,12-diethyl-71,71-dihydroxybacteriochlorophyllide c (MNXM1100675; seedM:cpd33709), C35H38MgN4O6, charge -1, SMILES CCC1=C(C(O)O)C2=CC3=C([C@@H](C)O)C(C)=C4C(C)=C5[C@@H](C)[C@H](CCC(=O)[O-])C6=C7CC(=O)C8=C7N7C(=C8CC)C=C1N2~[Mg]7(N34)N56
- 5'-deoxyadenosine (MNXM1103313; chebi:17319), C10H13N5O3, charge 0, SMILES C[C@H]1O[C@@H](N2C=NC3=C2N=CN=C3N)[C@H](O)[C@@H]1O
- H(+) (MNXM1; mnx:PROTON), H, charge 1, SMILES [H+]
- L-methionine (MNXM738804; chebi:57844), C5H11NO2S, charge 0, SMILES CSCC[C@H]([NH3+])C(=O)[O-]

The same reaction in each source database:
- ModelSEED rxn40823: H2O + S-Adenosyl-L-methionine + (31R)-8,12-diethyl-71-hydroxybacteriochlorophyllide c = L-Methionine + H+ + 5'-Deoxyadenosine + (31R)-8,12-diethyl-71,71-dihydroxybacteriochlorophyllide c
